Organism: Streptococcus gordonii

Sub-pathway: L-leucine from 3-methyl-2-oxobutanoate
Step 2 of 4: 3-isopropylmalate dehydratase large subunit, gene leuC, UniProt Q9AIM3, EC 4.2.1.33
  (2R,3S)-3-isopropylmalate = (2S)-2-isopropylmalate [RHEA:32287]
  Cofactors: [4Fe-4S] cluster
  Function: Catalyzes the isomerization between 2-isopropylmalate and 3-isopropylmalate, via the formation of 2-isopropylmaleate.
  Evidence for the pathway: by sequence model
Step 2 of 4: 3-isopropylmalate dehydratase small subunit, gene leuD, UniProt Q9AIM2, EC 4.2.1.33
  (2R,3S)-3-isopropylmalate = (2S)-2-isopropylmalate [RHEA:32287]
  Evidence for the pathway: by sequence model

Pathway: L-leucine biosynthesis (amino-acid biosynthesis) in Streptococcus gordonii.
